Putative DNA utilization protein HofP (hofP, b3392, UniProt P45750)

Organism: Escherichia coli K-12 MG1655
General function: carbon utilization
Specific function: Required for the use of extracellular DNA as a nutrient.

Gene Ontology
Function: carbon utilization